MNXR121176: reaction in the MetaNetX namespace

Reaction: a [TusA]-L-cysteine + a reduced two electron carrier + 2 sulfite = a [TusA]-L-cysteine-S-thiosulfonate + Acceptor + 3 H2O
Not balanced or not checked.
Compounds:
- a [TusA]-L-cysteine (MNXM147415; metacycM:TusA-L-cysteine), C3H5NOS*2, charge 0, SMILES [*]N[C@@H](CS)C([*])=O
- a reduced two electron carrier (MNXM36; metacycM:Donor-H2), H4*, charge 0, SMILES [H][*]([H])([H])[H]
- sulfite (MNXM726339; chebi:17359), O3S, charge -2, SMILES O=S([O-])[O-]
- a [TusA]-L-cysteine-S-thiosulfonate (MNXM148780; metacycM:TusA-L-cysteine-S-thiosulfonates), C3H4NO4S3*2, charge -1, SMILES [*]N[C@@H](CSSS(=O)(=O)[O-])C([*])=O
- Acceptor (MNXM8975; keggC:C00028)
- H2O (WATER; mnx:WATER), H2O, charge 0, SMILES [H]O[H]

The same reaction in each source database:
- MetaCyc RXN-17802: a [TusA]-L-cysteine-S-thiosulfonate + 3 H2O + an oxidized electron carrier => a [TusA]-L-cysteine + 2 sulfite + 3 H+ + a reduced two electron carrier
